SynGO synapse annotation of Trim47
GO-CAM causal activity model. Organism: Rattus norvegicus.
Rationale: Figure 3: TRIM47 and PSD95 (DLG4) were detected in synaptoneurosomes prepared from rat hippocampus (P14 and P60) by ficoll density gradient centrifugation and enriched as compared to crude fractions. Confocal imaging of immunofluorescence labeling for TRIM47 and PSD95 (DLG4) in cultured hippocampal neurons at DIV7 showed co-localization and this was further increased at DIV21.. Experimental description: Results, Figure 3 legend: "Synaptoneurosome is prepared from rat hippocampus ... Rat brain sections at P14 and P60 are immunostained for TRIM47 ..." antibody: TRIM47 (1:500; Bethyl Laboratories, #A301-194A)

Annotated activities:
1. activity of Trim47 [cell fractionation, cell-based assay, confocal microscopy, immunodetection assay, qualitative western immunoblotting: PMID 36211980]
   occurs in: postsynapse (part of glutamatergic synapse (part of hippocampal formation)) [PMID 36211980]

Gene products: Trim47